Pathway figure: Inhibition of glutaminolysis in combination with other therapies to improve cancer treatment
Paper: Inhibition of glutaminolysis in combination with other therapies to improve cancer treatment. Yao-An Shen, et al. Curr Opin Chem Biol. ;62:64-81. PMC8570367, F1
Text mining of the figure suggests these Homo sapiens genes: ME1, GLS, IDH1

Caption: The glutaminolysis pathway and its inhibitors.Glutamine is an important nitrogen and carbon source for actively proliferating cells, especially glutamine-addicted cancer cells, and is an essential building block for numerous biosynthesis processes, such as the synthesis of glutathione, NADPH, nucleotides, and fatty acids. Glutamine can be imported from the extracellular space via alanine, serine, cysteine transporter 2 (ASCT2). Glutamine is then converted to glutamate by either glutaminase 1 (GLS1) or glutaminase 2 (GLS2). Glutamate is then converted to α-ketoglutarate (α-KG). This reaction can be catalyzed by either glutamate dehydrogenase (GDH) generating one equivalent of ammonia or by transaminases in which the nitrogen is incorporated into other amino acids. α-KG can be incorporated into the TCA cycle and its carbon converted to malate, oxaloacetate (OAA), and citrate subsequently. Malate can be transported from the mitochondrion to the cytoplasm, where it is a substrate of the malic enzyme 1 (ME1), thereby assisting in the production of NADPH from NADP+. OAA can be converted to aspartate and transported to the cytoplasm to participate in nucleotide synthesis. α-KG can also be transported to the cytoplasm as a source of acetyl-CoA, which is an essential substrate of fatty acid synthesis. There are several drugs developed to inhibit different parts of the glutaminolysis pathway. The first type is exemplified by glutamine analogs, such as DON, acivicin, and azaserine. The second group is represented by the SLC1A5 inhibitors, including GPNA and V-9302. Last, GLS1/2 is also a promising target for glutaminolysis inhibition. Several noncompetitive allosteric inhibitors have been identified, such as CB-839, BPTES, and compound 968.
